Relations of Homo sapiens ITGB8-AS1 in Comparative Toxicogenomics Database, through Pathway Commons

ITGB8-AS1 is affected by BKM120 [PMID 36139627]; sotorasib [PMID 36139627]; trametinib [PMID 36139627].